Heme O biosynthesis in Hahella chejuensis (strain KCTC 2396)

Class: Porphyrin-containing compound metabolism

Sub-pathway: heme O from protoheme
Step 1 of 1: Protoheme IX farnesyltransferase, gene cyoE (HCH_00054), UniProt Q2SQU8, EC 2.5.1.141
  heme b + (2E,6E)-farnesyl diphosphate + H2O = Fe(II)-heme o + diphosphate [RHEA:28070]
  Location: Cell inner membrane; Multi-pass membrane protein
  Function: Converts heme B (protoheme IX) to heme O by substitution of the vinyl group on carbon 2 of heme B porphyrin ring with a hydroxyethyl farnesyl side group.
  Evidence for the pathway: by sequence model
